An enzyme

Name of this enzyme: Deleted entry
EC 1.5.1.29
Class: Oxidoreductases > Acting on the CH-NH group of donors > With NAD+ or NADP+ as acceptor

Comment:
Deleted entry: FMN reductase [NAD(P)H]. Now covered by EC 1.5.1.38 [FMN reductase (NADPH)], EC 1.5.1.39 [FMN reductase [NAD(P)H])] and EC 1.5.1.41 (riboflavin reductase [NAD(P)H])

History:
EC 1.5.1.29 created 1981 as EC 1.6.8.1, transferred 2002 to EC 1.5.1.29, modified 2002, deleted 2011
